# ANG
Organism: Homo sapiens
Identifier: P03950
Protein name: Angiogenin

Regulation collected from pathway and interaction resources:
Signalling regulators without a cited paper, each activates ANG: REN [Wang]
HNF4A (Hepatocyte nuclear factor 4-alpha) induces transcription of ANG [ENCODE-proximal, ExTRI, NTNU.Curated, PAZAR, DoRothEA confidence D; PMID 10574924, 14672953, 15067378]
ETS1 (Protein C-ets-1) induces transcription of ANG [ExTRI, NTNU.Curated; PMID 15003510, 17287278]
SP3 (Transcription factor Sp3) represses transcription of ANG [ExTRI, NTNU.Curated; PMID 16413606, 17670746]
CREB1 (Cyclic AMP-responsive element-binding protein 1) induces transcription of ANG [ExTRI, NTNU.Curated; PMID 10231433]
CTCF (Transcriptional repressor CTCF) induces transcription of ANG [ENCODE-distal, ENCODE-proximal, ExTRI, NTNU.Curated, PAZAR, TRRUST, DoRothEA confidence A; PMID 24659782]
FOXO1 (Forkhead box protein O1) induces transcription of ANG [NTNU.Curated; PMID 16100571]
FOXO3 (Forkhead box protein O3) induces transcription of ANG [NTNU.Curated; PMID 16100571]
FOXP3 (Forkhead box protein P3) regulates transcription of ANG [HTRIdb; PMID 20554955]
HIF1A (Hypoxia-inducible factor 1-alpha) induces transcription of ANG [ExTRI, NTNU.Curated; PMID 18720385]
NR0B2 (Nuclear receptor subfamily 0 group B member 2) represses transcription of ANG [ExTRI, NTNU.Curated; PMID 14672953]
PPARA (Peroxisome proliferator-activated receptor alpha) induces transcription of ANG [ExTRI, NTNU.Curated; PMID 15067378]
PPARD (Peroxisome proliferator-activated receptor delta) represses transcription of ANG [TRRUST, DoRothEA confidence D; PMID 17511960]
hsa-miR-409-3p targets the mRNA of ANG [miRTarBase; PMID 22531314]
Binding partners, no direction known: ACTN2 [HPRD, IntAct, Lit-BM-17, SPIKE; PMID 15737636, 17145710]; ATP6AP1 [HPRD, SPIKE; PMID 16169070]; CRIPTO [HPRD, SPIKE; PMID 16169070]; PTEN [HPRD, SPIKE; PMID 16169070]; RNH1 [BioGRID, HINT, HPRD, IntAct, Lit-BM-17; PMID 9311977, 2276743, 25193113, 2742853, 33961781, 10413501, 28514442]

Intercellular roles and location: ecm, extracellular, intracellular, ligand, secreted